SEED subsystem: Peptidoglycan Biosynthesis

In both gram-positive and gram-negative bacteria, the scaffold of the cell wall consists of the cross-linked polymer peptidoglycan.
Peptidoglycan consists of linear glycan chains interlinked by short peptides. The glycan chains are composed of alternating units of N-acetylglucosamine and N-acetylmuramic acid. Muramyl residues bear short pentapeptides, a proportion of which are cross-linked either directly or through a second short peptide. It is this cross-linkage that joins the glycan chains into a macromolecular network of high tensile strength and rigidity.

=====Mur enzymes========

The biosynthetic pathway of peptidoglycan is a complex two-stage process. The first stage, which occurs in the cytoplasm, is the formation of the monomeric building block N-acetylglucosamineľN-acetylmuramyl pentapeptide. The first committed step in the pathway is the transfer of an enolpyruvate residue from phosphoenolpyruvate (PEP) to position 3 of UDP-N-acetylglucosamine. This reaction is catalysed by MurA. This is followed by a MurB-catalysed reduction of the enolpyruvate moiety to d-lactate, yielding UDP-N-acetylmuramate.
A series of ATP-dependent amino acid ligases (MurC, MurD, MurE and MurF) catalyse the stepwise addition of the pentapeptide side-chain on the newly reduced d-lactyl group, resulting in the formation of UDP-N-acetylmuramyl pentapeptide.

======Mur enzymes as potential antibacterial targets=============

The machinery for peptidoglycan biosynthesis is a rich source of crucial targets for antibacterial chemotherapy. The cytoplasmic steps of the biosynthesis of peptidoglycan precursor, catalysed by a series of Mur enzymes, are excellent candidates for drug development.
Only MurA is inhibited by a known antibiotic, fosfomycin. Several attempts made to develop novel inhibitors of this pathway are discussed in this review. Three novel inhibitors of MurA were identified recently. 4-Thiazolidinone compounds were designed as MurB inhibitors. Many phosphinic acid derivatives and substrate analogues were identified as inhibitors of the MurC to MurF amino acid ligases.


=======REFERENCES:=======================

1. Scheffers DJ, Pinho MG. Bacterial cell wall synthesis: new insights from localization studies. Microbiol Mol Biol Rev. 2005 Dec;69(4):585-607. Review. PMID: 16339737.

2. El Zoeiby A, Sanschagrin F, Levesque RC. Structure and function of the Mur enzymes: development of novel inhibitors. Mol Microbiol. 2003 Jan;47(1):1-12. Review. PMID: 12492849.

3. Olsen LR, Tian Y, Roderick SL. Purification, crystallization and preliminary X-ray data for Escherichia coli GlmU: a bifunctional acetyltransferase/uridyltransferase. Acta Crystallogr D Biol Crystallogr. 2001 Feb;57(Pt 2):296-7. PMID: 11173485.

4. Griffiths E, Gupta RS. Protein signatures distinctive of chlamydial species: horizontal transfers of cell wall biosynthesis genes glmU from archaea to chlamydiae and murA between chlamydiae and Streptomyces. Microbiology. 2002 Aug;148(Pt 8):2541-9.
PMID: 12177347